EKC/KEOPS complex subunit GON7
KEGG ortholog K15903
Symbol: GON7, PCC2

## Diseases
* Galloway-Mowat syndrome (H01722)

## Functional classification
* KEGG Orthology (KO) > Brite Hierarchies > Protein families: genetic information processing > Transfer RNA biogenesis
* Transfer RNA biogenesis > Eukaryotic type > tRNA modification factors > KEOPS/EKC complex

## Genes in model organisms
* Homo sapiens (human): GON7
* Mus musculus (house mouse): Gon7
* Saccharomyces cerevisiae (budding yeast): GON7
* Rattus norvegicus (rat): Gon7
* Danio rerio (zebrafish): si:dkeyp-55f12.3

## References
* Srinivasan M et al. The highly conserved KEOPS/EKC complex is essential for a universal tRNA modification, t6A. EMBO J 30:873-81 (2011) doi:10.1038/emboj.2010.343
* Jorgensen FG et al. Comparative analysis of protein coding sequences from human, mouse and the domesticated pig. BMC Biol 3:2 (2005) doi:10.1186/1741-7007-3-2
